phenylacetate degradation II (anaerobic) (MetaCyc pathway)

13 reactions in ModelSEED biochemistry, ordered through shared intermediates.

1. ATP + CoA + PACT => PPi + AMP + H+ + Phenylacetyl-CoA
  Phenylacetate:CoA ligase, rxn01842; EC 6.2.1.30; dG'0 -18.4 +/- 0.6 kcal/mol (eQuilibrator)
2. H2O + Phenylacetyl-CoA + 2 Quinones <=> Phenylglyoxylyl-CoA + 2 Reduced-Quinones
  phenylacetyl-CoA dehydrogenase, rxn17148; EC 1.17.5.1
3. H2O + Phenylglyoxylyl-CoA => CoA + H+ + Benzoylformate
  phenylglyoxylyl-CoA hydrolase, rxn05047; EC 3.1.2.25; dG'0 -7.0 +/- 0.4 kcal/mol (eQuilibrator)
4. CoA + H+ + Benzoylformate + Acceptor <=> CO2 + Benzoyl-CoA + Donor-H2
  PHENGLYOXRED-RXN.c, rxn20534; EC 1.2.-.-
5. ATP + CoA + Phenylacetic acid <=> PPi + AMP + Phenylacetyl-CoA
  Phenylacetate:CoA ligase, rxn39345; EC 6.2.1.30; dG'0 -3.5 +/- 0.6 kcal/mol (eQuilibrator)
6. H2O + Phenylacetyl-CoA + 2 p-Benzosemiquinone <=> 2 H+ + 2 Quinol + Phenylglyoxylyl-CoA
  phenylacetyl-CoA dehydrogenase, rxn35636; EC 1.17.5.1
7. Phenylglyoxylyl-CoA + 2 Phytonadiol => H2O + Phenylacetyl-CoA + 2 Vitamin K1
  phenylacetyl-CoA dehydrogenase, rxn35635; EC 1.17.5.1
8. H2O + Phenylacetyl-CoA + 2 2-Demethylmenaquinone 8 <=> Phenylglyoxylyl-CoA + 2 2-Demethylmenaquinol 8
  phenylacetyl-CoA dehydrogenase, rxn35637; EC 1.17.5.1
9. H2O + Phenylacetyl-CoA + 2 Demethylphylloquinone <=> Phenylglyoxylyl-CoA + 2 3-phytyl-1,4-naphtoquinol
  phenylacetyl-CoA dehydrogenase, rxn35638; EC 1.17.5.1
10. H2O + Phenylacetyl-CoA + 2 Ubiquinone-8 => Phenylglyoxylyl-CoA + 2 Ubiquinol-8
  phenylacetyl-CoA dehydrogenase, rxn35639; EC 1.17.5.1
11. H2O + Phenylacetyl-CoA + 2 Ubiquinone-9 => Phenylglyoxylyl-CoA + 2 ubiquinol(9)
  phenylacetyl-CoA dehydrogenase, rxn35640; EC 1.17.5.1
12. H2O + Phenylacetyl-CoA + 2 Ubidecarenone => Phenylglyoxylyl-CoA + 2 ubiquinol(10)
  phenylacetyl-CoA dehydrogenase, rxn35641; EC 1.17.5.1
13. H2O + Phenylacetyl-CoA + 2 Quinones <=> 2 Phenylglyoxylyl-CoA
  unnamed reaction, rxn47476; EC 1.17.5.1

Classes: Phenylacetate Degradation; Phenolic Compound Degradation; Aromatic Compound Degradation; Degradation/Utilization/Assimilation

Contained in: anaerobic aromatic compound degradation (Thauera aromatica)